Organism: Synechococcus sp. (strain JA-3-3Ab) (Cyanobacteria bacterium Yellowstone A-Prime)

Sub-pathway: biotin from 7,8-diaminononanoate
Step 2 of 2: Biotin synthase, gene bioB (CYA_2658), UniProt Q2JRI4, EC 2.8.1.6
  (4R,5S)-dethiobiotin + (sulfur carrier)-SH + 2 reduced [2Fe-2S]-[ferredoxin] + 2 S-adenosyl-L-methionine = (sulfur carrier)-H + biotin + 2 5'-deoxyadenosine + 2 L-methionine + 2 oxidized [2Fe-2S]-[ferredoxin] [RHEA:22060]
  Cofactors: [4Fe-4S] cluster, [2Fe-2S] cluster
  Function: Catalyzes the conversion of dethiobiotin (DTB) to biotin by the insertion of a sulfur atom into dethiobiotin via a radical-based mechanism.
  Evidence for the pathway: by sequence model

Pathway: biotin biosynthesis (cofactor biosynthesis) in Synechococcus sp. (strain JA-3-3Ab) (Cyanobacteria bacterium Yellowstone A-Prime).
